Ras-related protein Rab-25
KEGG ortholog K07906
Symbol: RAB25

Functional classification
* KEGG Orthology (KO) > Brite Hierarchies > Protein families: genetic information processing > Membrane trafficking
* KEGG Orthology (KO) > Brite Hierarchies > Protein families: signaling and cellular processes > GTP-binding proteins
* Membrane trafficking > Protein recycling > Rab GTPases and associated proteins > Rab GTPases
* GTP-binding proteins > Small (monomeric) G-proteins > Rab Family > Rab11/25 [OT]

Genes in model organisms
* Homo sapiens (human): RAB25
* Mus musculus (house mouse): Rab25
* Rattus norvegicus (rat): Rab25
* Danio rerio (zebrafish): rab25a, rab25b

References
* Cheng KW et al. The RAB25 small GTPase determines aggressiveness of ovarian and breast cancers. Nat Med 10:1251-6 (2004) doi:10.1038/nm1125
